dgkA, diacylglycerol kinase (Escherichia coli K-12)

Lipid-related gene in the LIPID MAPS Proteome Database (LMP007581). Gene ID 948543. UniProt P0ABN1.

Synonyms: ECK4034; JW4002
Summary: DgkA is an integral membrane protein. [More information is available at EcoGene: EG10224]. Diacylglycerol kinase is the smallest known kinase. [More information is available at EcoCyc: EG10224].
Catalytic Activity: ATP + 1,2-diacyl-sn-glycerol = ADP + 1,2- diacyl-sn-glycerol 3-phosphate.
Function: Recycling of diacylglycerol produced during the turnover of membrane phospholipid.
Similarity: Belongs to the bacterial diacylglycerol kinase family. {ECO:0000305}.
Subcellular Location: Cell inner membrane; Multi-pass membrane protein.
KEGG pathways: Glycerolipid metabolism; Glycerophospholipid metabolism; Metabolic pathways
GO function: ATP binding (IEA); diacylglycerol kinase activity (IDA)
GO process: phosphatidic acid biosynthetic process (IDA)
GO component: integral component of membrane (IEA); membrane (IDA); plasma membrane (IEA)
Domains: Diacylglycerol_kinase_prok